MNXR147912: D-arginine:2-oxoglutarate aminotransferase

Reaction: 5-guanidino-2-oxopentanoate + a D-alpha-amino acid = D-arginine + a 2-oxo acid
Not balanced or not checked.
EC numbers: 2.6.1.21 (D-amino-acid transaminase)

The same reaction in each source database:
- KEGG R02924 (D-arginine:2-oxoglutarate aminotransferase): D-Arginine + 2-Oxo acid <=> 5-Guanidino-2-oxopentanoate + D-Amino acid
